Automatic matches of the figure's words to Homo sapiens gene names (unchecked): GPX4, CPT1A, ACSL4
Automatic matches of the figure's words to Mus musculus gene names (unchecked): Gpx4, Cpt1a, Acsl4

Caption: Rub ameliorates liver fibrosis by inducing metabolic reprogramming-mediated ferroptosis in activated HSCs through targeting CPT1A. During liver fibrosis, CPT1A was elevated in activated HSCs, which could prevent ferroptosis in activated HSCs through enhancing the NRF2/GPX4 pathway-mediated the antioxidative capacity and inhibiting ACSL4-mediated the production of PL-PUFAs. After treatment, Rub could ameliorate liver fibrosis through inducing metabolic reprogramming-mediated ferroptosis in activated HSCs via targeting CPT1A, a process closely linked to c-Myc ubiquitination-mediated regulation of the NRF2/GPX4 and ACSL4/PL-PUFAs pathways
Paper: Rubimaillin ameliorates liver fibrosis by triggering the ferroptosis of activated hepatic stellate cells through targeting CPT1A. Dingqi Zhang, et al. Int J Biol Sci. 2026;22(4). PMC12905648, F9
Pathway figure: Rub ameliorates liver fibrosis by inducing metabolic reprogramming-mediated ferroptosis in activated HSCs through targeting CPT1A
